Relations of Homo sapiens PTPRC in PhosphoSitePlus, through Pathway Commons

PTPRC has its phosphorylation controlled by CSK [PMID 7507203].